PPIB: innate immunity interactions
Curated in InnateDB. Organism: Homo sapiens.

BMI1 interacts with PPIB (physical association). coimmunoprecipitation, epithelial cell, prostate gland, PMID 24457600; affinity chromatography technology, PMID 24457600
EED interacts with PPIB (physical association). anti bait coimmunoprecipitation, epithelial cell, prostate gland, PMID 24457600; affinity chromatography technology, PMID 24457600
PPIB physically interacts with IRF3 (physical interaction). gst pull down, PMID 15764595; coimmunoprecipitation, epithelial cell, connective tissue, PMID 15764595
SUZ12 interacts with PPIB (physical association). anti bait coimmunoprecipitation, epithelial cell, prostate gland, PMID 24457600; affinity chromatography technology, PMID 24457600